Pathway figure: LncRNA LBX2-AS1 exacerbates LPS-induced stress on periodontal ligament cells by activating the TLR2 signaling pathway through miR-654-3p
Paper: LncRNA LBX2-AS1 exacerbates LPS-induced stress on periodontal ligament cells by activating the TLR2 signaling pathway through miR-654-3p. Fang Liu, et al. Ann Med. 2025 Sep 29;57(1). PMC12481533, F8
Automatic matches of the figure's words to Homo sapiens gene names (unchecked): LBX2-AS1, MYD88, TLR2

Caption: Schematic of LBX2-AS1 mediating LPS-induced injury to PDLCs via regulation of Myd88/NF-κB pathway by miR-654-3p
